MNXR139150: S-adenosyl-L-methionine: genistein 4'-O-methyltransferase

Reaction: S-adenosyl-L-homocysteine (MNXM1102167) + biochanin A (MNXM1728) + H(+) (MNXM1) = S-adenosyl-L-methionine (MNXM1363767) + genistein (MNXM1476)
Mass and charge balanced.
EC numbers: 2.1.1.212 (2,7,4'-trihydroxyisoflavanone 4'-O-methyltransferase); 2.1.1.46 (isoflavone 4'-O-methyltransferase)

The same reaction in each source database:
- KEGG R02931 (S-adenosyl-L-methionine: genistein 4'-O-methyltransferase): S-Adenosyl-L-methionine + Genistein <=> S-Adenosyl-L-homocysteine + Biochanin A
- MetaCyc RXN-3645: S-adenosyl-L-methionine + genistein => H+ + biochanin-A + S-adenosyl-L-homocysteine
- ModelSEED rxn02098 (S-Adenosyl-L-methionine:isoflavone 4-O'-methyltransferase; R02931; genistein 4'-O-methyltransferase): S-Adenosyl-L-methionine + Genistein = S-Adenosyl-homocysteine + H+ + Biochanin A
